Possible Homo sapiens genes, matched automatically to the figure's text: HMGB1, CGAS, CD4, TBK1, IRF3

Caption: (A) Schematic representation of the principle of the TiO2@CaP nanoplatform for ICB-based immunotherapy/SDT combined therapy. TiO2@CaP induces mitochondrial dysfunction by overloading intracellular Ca2+, which synergistically works with the SDT process in the TME, specifically killing tumor cells while also modulating immune responses. However, the targeting delivery efficiency of this nanoparticle and the controllability of Ca2+ release warrant further attention and optimization. Reprinted with the permission from Ref. 459. Copyright © 2021, WILEY. (B) Schematic representation of the principle of the FA-ICG&MnOx@HAS nanoplatform for immunotherapy/SDT combined therapy. FA-ICG&MnOx@HAS nanoplatform enhances tumor cell killing through the synergistic effect of SDT and STING agonist immunotherapy, while simultaneously activating anti-tumor immune responses, achieving dual therapeutic effects. Although the HSA carrier has good biocompatibility, its long-term stability and degradability in vivo need further evaluation. Long-term bioaccumulation and potential immune responses still require further research. Reprinted with the permission from Ref. 460. Copyright © 2024, Elsevier. (C) Schematic representation of the principle of the PDA-B@SD nanoplatform for immunotherapy/SDT combined therapy by promoting lysosomal membrane permeabilization (LMP) and inhibiting its repair. PDA-B@SD promotes LMP and immunotherapy of triple-negative breast cancer (TNBC) through the synergistic effects of spatially confined photoacoustic effects and NO release. Reprinted with the permission from Ref. 82. Copyright © 2024, Elsevier. (D) Schematic representation of the principle of the mTi3C2–Pt/R837 nanoplatform for immunotherapy/SDT combined therapy. mTi3C2–Pt/R837 achieves oxygen self-supply, effectively enhancing the CDT-SDT combined immunotherapy and improving tumor cell-killing efficacy. Ti3C2, as an MXene nanomaterial, requires further evaluation of its long-term biocompatibility and metabolic pathway of degradation products to avoid potential long-term accumulation and toxicity issues. Reprinted with the permission from Ref. 45. Copyright © 2023, Elsevier
Paper: Self-assembled nanoplatforms for cancer immunotherapy: Principles, progress and perspectives. Wenfei Xu, et al. Acta Pharm Sin B. 2026 Apr;16(4). PMC13104679, F14
Pathway figure: Schematic representation of the principle of the TiO2@CaP nanoplatform for ICB-based immunotherapy/SDT combined therapy
